Compound: 9-Methoxy-alpha-lapachone
KEGG compound C10372

[Properties]
- Formula: C16H16O4
- Exact mass: 272.1049
- Mol weight: 272.29

[Cross-references]
- CAS: 35241-80-6
- PubChem: 12558
- ChEBI: 2336
- KNApSAcK: C00002841
- NIKKAJI: J680.188I
